EC 7.5.2.5: ABC-type lipopolysaccharide transporter

Other names: lipopolysaccharide-transporting ATPase; lipopolysaccharide transport system
Class: Translocases (EC 7.-.-.-) > Catalysing the translocation carbohydrates and their derivatives (EC 7.5.-.-) > Linked to the hydrolysis of a nucleoside triphosphate (EC 7.5.2.-)
Reaction catalysed:
- ATP + H2O + lipopolysaccharideSide 1 = ADP + phosphate + lipopolysaccharideSide 2
Comments:
- An ATP-binding cassette (ABC) type transporter, characterized by the presence of two similar ATP-binding domains/proteins and two integral membrane domains/proteins.
- Does not undergo phosphorylation during the transport process.
- The enzyme, characterized from the bacterium Escherichia coli, functions as part of the lipopolysaccharide (LPS) export system, a seven protein system that translocates LPS from the inner- to the outer membrane.
- The ATPase activity in this system is implicated in releasing LPS from the inner membrane.
- Formerly EC 3.6.3.39.
Pathways recorded on its proteins:
- Protein modification; protein glycosylation (1)

Swiss-Prot proteins (1 in 1 organisms):
- Campylobacter jejuni subsp. jejuni serotype O:2 (strain ATCC 700819 / NCTC 11168): pglK (Q0P9C4)
